pyruvate fermentation to ethanol I

Organisms with evidence: Streptococcus mutans, Escherichia coli str. K-12 substr. MG1655, Clostridium pasteurianum, Chlamydomonas reinhardtii, Pseudomonas putida F1, Clostridium acetobutylicum ATCC 824, Salmonella enterica subsp. enterica serovar Typhimurium str. LT2, Pseudomonas sp. CF600, Bilophila wadsworthia, Corynebacterium glutamicum ATCC 13032, Saccharomyces cerevisiae, Zea mays, Homo sapiens, Cupriavidus pinatubonensis JMP134, Solanum tuberosum, Lathyrus oleraceus, Nicotiana tabacum
Source: MetaCyc

Reactions in order:
1. pyruvate + coenzyme A <=> formate + acetyl-CoA (EC 2.3.1.54; PYRUVFORMLY-RXN)
   enzyme: pyruvate formate lyase, gene not recorded; activated by pyruvate formate lyase activating enzyme
   enzyme: pyruvate formate-lyase [Streptococcus mutans], encoded by pfl (SMU_402); inhibited by glycerone phosphate, D-glyceraldehyde 3-phosphate
   enzyme: pyruvate formate-lyase, gene not recorded (protein activated 2-ketobutyrate formate-lyase / pyruvate formate-lyase 4)
   enzyme: pyruvate formate-lyase [Escherichia coli], encoded by pflB (b0903); inhibited by phosphinate (irreversible), methacrylate (irreversible), oxygen (irreversible); located in cytosol
   enzyme: pyruvate formate-lyase [Clostridium pasteurianum], encoded by pfl (Q46266)
   enzyme: pyruvate formate-lyase [Escherichia coli], encoded by tdcE
   enzyme: pyruvate formate-lyase [Chlamydomonas reinhardtii], encoded by PFL1 (A8HMX2); located in mitochondrion, chloroplast
2. acetyl-CoA + NADH + H+ <=> acetaldehyde + coenzyme A + NAD+ (EC 1.2.1.10; ACETALD-DEHYDROG-RXN)
   enzyme: acylating aldehyde dehydrogenase [Pseudomonas putida], encoded by todI (Q51949)
   enzyme: acetaldehyde dehydrogenase [Clostridium acetobutylicum], encoded by adhE (CA_P0162)
   enzyme: acetaldehyde dehydrogenase [Escherichia coli], encoded by adhE (b1241); cofactors: Fe2+; activated by a thiol, 3-pyridinecarboxaldehyde adenine dinucleotide, NAD+; inhibited by AMP (competitive), guaiacol, ADP-D-ribose, benzaldehyde (competitive), AMP; located in cytosol
   enzyme: acetaldehyde dehydrogenase (acetylating) [Salmonella enterica], encoded by eutE (STM2463)
   enzyme: acetaldehyde dehydrogenase (acetylating) [Escherichia coli], encoded by mhpF (b0351); inhibited by acetaldehyde (competitive); located in cytosol
   enzyme: acetaldehyde dehydrogenase [Chlamydomonas reinhardtii], encoded by ADH1 (A8JI07); located in chloroplast
   enzyme: acetaldehyde dehydrogenase [Escherichia coli], encoded by eutE (b2455); located in cytosol
   enzyme: acetaldehyde dehydrogenase, gene not recorded
   enzyme: aldehyde dehydrogenase, gene not recorded
   enzyme: acetaldehyde dehydrogenase (acylating) [Pseudomonas sp. CF600], encoded by dmpF (Q52060)
   enzyme: acetaldehyde dehydrogenase (acetylating) [Bilophila wadsworthia], encoded by adhE (HMPREF0179_00640)
   enzyme: acetaldehyde dehydrogenase [Pseudomonas putida], encoded by cmtH
3. acetaldehyde + NADH + H+ <=> ethanol + NAD+ (EC 1.1.1.1; ALCOHOL-DEHYDROG-RXN)
   enzyme: alcohol dehydrogenase, gene not recorded
   enzyme: alcohol dehydrogenase [Clostridium acetobutylicum], encoded by adhE (CA_P0162)
   enzyme: ethanol dehydrogenase [Corynebacterium glutamicum], encoded by fadH (Q8NTI8); activated by Zn2+; inhibited by EDTA
   enzyme: alcohol dehydrogenase [Saccharomyces cerevisiae], encoded by ADH5 (YBR145W)
   enzyme: alcohol dehydrogenase [Zea mays], encoded by ADH1 (P00333)
   enzyme: alcohol dehydrogenase [Chlamydomonas reinhardtii], encoded by ADH1 (A8JI07); located in chloroplast
   enzyme: ethanol dehydrogenase [Saccharomyces cerevisiae], encoded by ADH1 (YOL086C), ADH3 (YMR083W), ADH2 (YMR303C)
   enzyme: ethanol:NAD+ oxidoreductase [Homo sapiens], encoded by ADH1B (P00325); inhibited by N-isopropylformamide, a sulfoxide, 4-methylpyrazole
   enzyme: ethanol dehydrogenase, gene not recorded
   enzyme: ethanol dehydrogenase [Ralstonia eutropha], encoded by furX (Q46UZ9)
   enzyme: NAD-dependent alcohol dehydrogenase [Streptococcus mutans], encoded by adhE (P72480)
   enzyme: ethanol dehydrogenase [Escherichia coli], encoded by adhE (b1241); cofactors: Fe2+; activated by 3-pyridinecarboxaldehyde adenine dinucleotide, NAD+, a thiol; inhibited by AMP, ADP-D-ribose, AMP (competitive), guaiacol, benzaldehyde (competitive); located in cytosol
   enzyme: alcohol dehydrogenase [Solanum tuberosum], encoded by ADH1 (P14673)
   enzyme: ethanol dehydrogenase [Escherichia coli], encoded by adhP (b1478); inhibited by 4-methylpyrazole (noncompetitive), pyrazole (noncompetitive); located in cytosol
   enzyme: alcohol dehydrogenase, gene not recorded; inhibited by pyrazole
   enzyme: alcohol dehydrogenase [Pisum sativum], encoded by adh (P12886)
   enzyme: alcohol dehydrogenase [Nicotiana tabacum], encoded by ADH2 (Q6IVK8)
   enzyme: alcohol dehydrogenase [Salmonella enterica], encoded by eutG

Genes (20): pfl, pflB, tdcE, PFL1, todI, adhE, eutE, mhpF, ADH1, dmpF, cmtH, fadH, ADH5, ADH1B, ADH3, furX, adhP, adh, ADH2, eutG

Identifier: PWY-5480
Synonyms: pyruvic acid fermentation to ethanol I
Pathway class: Pyruvate Fermentation to Ethanol
Part of: mixed acid fermentation; superpathway of N-acetylneuraminate degradation; hexitol fermentation to lactate, formate, ethanol and acetate; superpathway of fermentation (Chlamydomonas reinhardtii)
Linked pathways: pyruvate -> glycolysis I (from glucose 6-phosphate)
Expected taxonomic range: Chlorophyta; Fungi; Bacteria
